Complex: GCR complex
Organism: Saccharomyces cerevisiae S288C
Source: CYC2008 curated catalogue

Subunits:
GCR1
GCR2

Method: Two-hybrid
References: PMID 1508187